Pathway figure: Pathway depicting sphingolipid biosynthesis from L-serine
Paper: The Intersection of Serine Metabolism and Cellular Dysfunction in Retinal Degeneration. Tirthankar Sinha, et al. Cells. 2020 Mar;9(3):674. PMC7140600, F2

Caption: Pathway depicting sphingolipid biosynthesis from L-serine. Metabolic intermediates involved in the enzymatic synthesis of sphingolipids from L-serine are shown here. The enzymes involved in respective steps are shown in bold italics below the arrow for the individual reaction.
